Chorismate biosynthesis in Syntrophotalea carbinolica (strain DSM 2380 / NBRC 103641 / GraBd1) (Pelobacter carbinolicus)

Class: Metabolic intermediate biosynthesis

Sub-pathway: chorismate from D-erythrose 4-phosphate and phosphoenolpyruvate
Step 2 of 7: 3-dehydroquinate synthase, gene aroB (Pcar_2132), UniProt Q3A2N6, EC 4.2.3.4
  7-phospho-2-dehydro-3-deoxy-D-arabino-heptonate = 3-dehydroquinate + phosphate [RHEA:21968]
  Cofactors: Co(2+), Zn(2+), NAD(+)
  Location: Cytoplasm
  Evidence for the pathway: by sequence model
Step 3 of 7: 3-dehydroquinate dehydratase, gene aroD (Pcar_2188), UniProt Q3A2I0, EC 4.2.1.10
  3-dehydroquinate = 3-dehydroshikimate + H2O [RHEA:21096]
  Evidence for the pathway: by sequence model
Step 3 of 7: 3-dehydroquinate dehydratase, gene aroQ (Pcar_2178), UniProt Q3A2J0, EC 4.2.1.10
  3-dehydroquinate = 3-dehydroshikimate + H2O [RHEA:21096]
  Evidence for the pathway: by sequence model
Step 5 of 7: Shikimate kinase 1, gene aroK1 (Pcar_1776), UniProt Q3A3N8, EC 2.7.1.71
  shikimate + ATP = 3-phosphoshikimate + ADP + H(+) [RHEA:13121]
  Location: Cytoplasm
  Evidence for the pathway: by sequence model
Step 5 of 7: Shikimate kinase 2, gene aroK2 (Pcar_2174), UniProt Q3A2J4, EC 2.7.1.71
  shikimate + ATP = 3-phosphoshikimate + ADP + H(+) [RHEA:13121]
  Location: Cytoplasm
  Evidence for the pathway: by sequence model
Step 6 of 7: 3-phosphoshikimate 1-carboxyvinyltransferase, gene aroA (Pcar_1885), UniProt Q3A3D1, EC 2.5.1.19
  3-phosphoshikimate + phosphoenolpyruvate => 5-O-(1-carboxyvinyl)-3-phosphoshikimate + phosphate [RHEA:21256]
  Location: Cytoplasm
  Function: Catalyzes the transfer of the enolpyruvyl moiety of phosphoenolpyruvate (PEP) to the 5-hydroxyl of shikimate-3-phosphate (S3P) to produce enolpyruvyl shikimate-3-phosphate and inorganic phosphate.
  Evidence for the pathway: by sequence model
Step 7 of 7: Chorismate synthase, gene aroC (Pcar_2133), UniProt Q3A2N5, EC 4.2.3.5
  5-O-(1-carboxyvinyl)-3-phosphoshikimate = chorismate + phosphate [RHEA:21020]
  Cofactors: FMNH2
  Function: Catalyzes the anti-1,4-elimination of the C-3 phosphate and the C-6 proR hydrogen from 5-enolpyruvylshikimate-3-phosphate (EPSP) to yield chorismate, which is the branch point compound that serves as the starting substrate for the three terminal pathways of aromatic amino acid biosynthesis. This reaction introduces a second double bond into the aromatic ring system.
  Evidence for the pathway: by sequence model
